Reaction: ATP + Arg-Pro-Arg-Thr-Ala-Ser-Phe <-> ADP + Arg-Pro-Arg-Thr-Ala-Ser-phosphate-Phe (SABIO-RK)

Homo sapiens: non-specific serine/threonine protein kinase (EC 2.7.11.1).
  ATP + Arg-Pro-Arg-Thr-Ala-Ser-Phe => ADP + Arg-Pro-Arg-Thr-Ala-Ser-phosphate-Phe; rate law Michaelis-Menten; recombinant; pH 7.5, 30 °C; concentration(ATP) 0.0001 M, Vmax 3.55e-06 mol s^-1 g^-1, concentration(unknown compound) 3.333e-09 M s^-1, concentration(Arg-Pro-Arg-Thr-Ala-Ser-Phe) 0 to 3e-05 M, Km(Arg-Pro-Arg-Thr-Ala-Ser-Phe) 2e-05 M